Text mining of the figure suggests these Homo sapiens genes: CTLA4, CD4, LCK, CBL, FYN, ZAP70, PAK4, LAT, ITK, GRB2, IFNG, RASGRP1, CDK4, BCL10, ICOS, CD28, PDK1

Caption: Schematic diagram of the selected miRNA-mRNA interaction networks involved in T cell receptor signaling pathway. The network was built based on KEGG pathway map (KEGG: hsa04660). The miRNAs are indicated by rhombus. The predicted miRNA-mRNA interactions are indicated by dotted lines and the thick lines indicate validated miRNA-mRNA interactions.
Paper: MicroRNA expression profiles and type 1 diabetes mellitus: systematic review and bioinformatic analysis. Taís S Assmann, et al. Endocr Connect. 2017 Nov;6(8):773-790. PMC5682418, Figure 4
Pathway figure: Selected miRNA-mRNA interaction networks involved in T cell receptor signaling pathway
